Type: protein
Organism: Homo sapiens

Curated causal relations that act on it:
1. TAC1 (Protachykinin-1) up-regulates the quantity of [this protein] (indirect).
  Evidence (PMID 35045339): Social touch-like tactile stimulation activates a tachykinin 1-oxytocin pathway to promote social interactions Functionally, activation of PVH-projecting Tac1+ neurons increases firing of oxytocin neurons, promotes social interactions, and increases preference for the social touch context, whereas reducing activity of Tac1+ neurons abolishes ST-induced oxytocin neuronal firing.
2. CAPRIN2 (Caprin-2) stabilizes [this protein] by post transcriptional regulation.
  Evidence (PMID 35051932; Homo sapiens, HEK-293 cell): Transcriptional and post-transcriptional regulation of oxytocin and vasopressin gene expression by CREB3L1 and CAPRIN2 Altogether, the data indicate that CAPRIN2 binds [this protein] mRNA  Therefore, we propose that CAPRIN2 facilitates post-transcriptional modifications that increase [this protein] transcript stability.
3. CD38 (ADP-ribosyl cyclase/cyclic ADP-ribose hydrolase 1) up-regulates the quantity of [this protein] by relocalization (indirect).
  Evidence (PMID 17287729; Mus musculus): CD38 is critical for social behaviour by regulating oxytocin secretion Consistently, the plasma level of oxytocin (OT), but not vasopressin, was strongly decreased in CD38-/- mice. Replacement of OT by subcutaneous injection or lentiviral-vector-mediated delivery of human CD38 in the hypothalamus rescued social memory and maternal care in CD38-/- mice.
4. CREB3L1 (Cyclic AMP-responsive element-binding protein 3-like protein 1) increases the expression of [this protein] by transcriptional regulation (indirect).
  Evidence (PMID 35051932; Homo sapiens, HEK-293 cell): Transcriptional and post-transcriptional regulation of oxytocin and vasopressin gene expression by CREB3L1 and CAPRIN2 By luciferase assays, we demonstrate that CREB3L1 may be a transcription factor regulating [this protein] gene expression. By RNA immunoprecipitation assays and northern blot analysis of [this protein] mRNA poly(A) tails, we have found that CAPRIN2 binds [this protein] mRNA and regulates its poly(A) tail length. To investigate transcriptional regulation of the [this protein] gene by CREB3L1, we performed luciferase assays using a proximal [this protein] promoter region transfected in HEK293T cells. The expression of full-length CREB3L1 (CREB3L1FL) and a constitutively active CREB3L1 (CREB3L1CA) significantly increased luciferase activity by 5.4- and 3.2-fold, respectively, compared with controls
5. ESR1 (Estrogen receptor) increases the expression of [this protein] by transcriptional regulation (indirect).
  Evidence (PMID 6153132; Homo sapiens): The human and rat OT promoters could be stimulated by the ligand-activated estrogen receptors ERalpha and ERbeta, the thyroid hormone receptor THRapha, and the retinoic acid receptors RARalpha and RARbeta in a variety of cells (3, 477, 478). However, it is important to note that these results were obtained from cotransfection experiments in cell lines, i.e., under nonphysiological circumstances.
6. ESR2 (Estrogen receptor beta) increases the expression of [this protein] by transcriptional regulation (indirect).
  Evidence (PMID 6153132; Homo sapiens): The human and rat OT promoters could be stimulated by the ligand-activated estrogen receptors ERalpha and ERbeta, the thyroid hormone receptor THRapha, and the retinoic acid receptors RARalpha and RARbeta in a variety of cells (3, 477, 478). However, it is important to note that these results were obtained from cotransfection experiments in cell lines, i.e., under nonphysiological circumstances.
7. RARA (Retinoic acid receptor alpha) increases the expression of [this protein] by transcriptional regulation (indirect).
  Evidence (PMID 6153132; Homo sapiens): The human and rat OT promoters could be stimulated by the ligand-activated estrogen receptors ERalpha and ERbeta, the thyroid hormone receptor THRapha, and the retinoic acid receptors RARalpha and RARbeta in a variety of cells (3, 477, 478). However, it is important to note that these results were obtained from cotransfection experiments in cell lines, i.e., under nonphysiological circumstances.
8. RARB (Retinoic acid receptor beta) increases the expression of [this protein] by transcriptional regulation (indirect).
  Evidence (PMID 6153132; Homo sapiens): The human and rat OT promoters could be stimulated by the ligand-activated estrogen receptors ERalpha and ERbeta, the thyroid hormone receptor THRapha, and the retinoic acid receptors RARalpha and RARbeta in a variety of cells (3, 477, 478). However, it is important to note that these results were obtained from cotransfection experiments in cell lines, i.e., under nonphysiological circumstances.
9. THRA (Thyroid hormone receptor alpha) increases the expression of [this protein] by transcriptional regulation (indirect).
  Evidence (PMID 6153132; Homo sapiens): The human and rat OT promoters could be stimulated by the ligand-activated estrogen receptors ERalpha and ERbeta, the thyroid hormone receptor THRapha, and the retinoic acid receptors RARalpha and RARbeta in a variety of cells (3, 477, 478). However, it is important to note that these results were obtained from cotransfection experiments in cell lines, i.e., under nonphysiological circumstances.
10. PCSK2 (Neuroendocrine convertase 2) down-regulates the quantity of [this protein] by cleavage.
  Evidence (PMID 11690596; Homo sapiens, hypophysis): Oxytocin-extended form is further cleaved by enzymatic activity to yield the nine-amino-acid active peptide, OT. The proteolysis may involve several pro-hormone convertases, convertase 2 (PC2) (20p11-1-11.2) and convertase 5 (PC5) (9q21.3) (Gabreels et al 1998). Both enzymes are found in OT neurosecretory vesicles and are a part of a family of subtilisen/kexinlike convertases (Seidah et al 1994). It is a product of the OT gene located at human gene locus 20p13 (Rao et al 1992). The processing cascade results in the production of neurophysin I and OT extended form (OT-X), which is OT with a C-terminal, three-amino-acid extension.
11. PCSK5 (Proprotein convertase subtilisin/kexin type 5) down-regulates the quantity of [this protein] by cleavage.
  Evidence (PMID 11690596; Homo sapiens, hypophysis): Oxytocin-extended form is further cleaved by enzymatic activity to yield the nine-amino-acid active peptide, OT. The proteolysis may involve several pro-hormone convertases, convertase 2 (PC2) (20p11-1-11.2) and convertase 5 (PC5) (9q21.3) (Gabreels et al 1998). Both enzymes are found in OT neurosecretory vesicles and are a part of a family of subtilisen/kexinlike convertases (Seidah et al 1994). It is a product of the OT gene located at human gene locus 20p13 (Rao et al 1992). The processing cascade results in the production of neurophysin I and OT extended form (OT-X), which is OT with a C-terminal, three-amino-acid extension.

Regulated entity: OXT
Identifier: P01178
Protein name: Oxytocin-neurophysin 1 proprotein